2-Thiocytosine-32-In-tRNAs (cpd36395) in ModelSEED biochemistry

formula C9H11N3O10P2R2S, charge -2; SMILES *OP(=O)([O-])OC[C@H]1O[C@@H](n2ccc(N)nc2=S)[C@H](O)[C@@H]1OP(=O)([O-])O*

Synonyms: a 2-thiocytosine32 in tRNA

MetaCyc 2-Thiocytosine-32-In-tRNAs

Formed in:
- ATP + H+ + C15812 + 16S-rRNA-cytidine1402 + 2 Reduced-ferredoxins <=> PPi + AMP + L-Cysteine-Desulfurases + 2 Oxidized-ferredoxins + 2-Thiocytosine-32-In-tRNAs (rxn45984, EC 2.8.1.M2)
- O2 + 2-Oxoglutarate + a 2-methylthiocytosine32 in tRNA <=> CO2 + Succinate + Formaldehyde + 2-Thiocytosine-32-In-tRNAs (rxn58694)